A mathematical model

Component imported_variables
  values: C_m_Imp = 0.1033 mmol per cm3, C_c_Imp = 0.1124 mmol per cm3, psi_m = -28 millivolt, psi_c = -86.4 millivolt
Component solute_concentrations
  values: C_m_Na = 0.05 mmol per cm3, C_m_K = 0.002 mmol per cm3, C_m_Cl = 0.03 mmol per cm3, C_c_Na = 0.0164 mmol per cm3, C_c_K = 0.1637 mmol per cm3, C_c_Cl = 0.0203 mmol per cm3, C_s_Na = 0.1438 mmol per cm3, C_s_K = 0.00425 mmol per cm3, C_s_Cl = 0.112 mmol per cm3
  d(C_m_Na)/dtime = -(J_mc_Na + J_ms_Na)
  d(C_s_Na)/dtime = J_ms_Na - J_sc_Na
  d(C_c_Na)/dtime = J_mc_Na + J_sc_Na
  d(C_m_K)/dtime = -(J_mc_K + J_ms_K)
  d(C_s_K)/dtime = J_ms_K - J_sc_K
  d(C_c_K)/dtime = J_mc_K + J_sc_K
  d(C_m_Cl)/dtime = -(J_mc_Cl + J_ms_Cl)
  d(C_s_Cl)/dtime = J_ms_Cl - J_sc_Cl
  d(C_c_Cl)/dtime = J_mc_Cl + J_sc_Cl
Component constants
  values: RT = 2.579 J per mmol, F = 96.48 C per mmol, C_s_Imp = 0.04525 mmol per cm3, psi_s = 0 millivolt
Component mc_sodium_flux
  values: P_mc_Na = 3.27e-06 cm per s, J_mc_NaCl_max = 3.21e-05 flux, K_mc_Na_NaCl = 0.0511 mmol per cm3, K_mc_Cl_NaCl = 0.0192 mmol per cm3
  J_mc_Na = J_mc_NaCl + G_mc_Na
  G_mc_Na = P_mc_Na * F * (psi_m - psi_c) / RT * (C_m_Na - C_c_Na * exp((-F / RT) * (psi_m - psi_c))) / (1 - exp((-F / RT) * (psi_m - psi_c)))
  J_mc_NaCl = J_mc_NaCl_max * (C_m_Na / K_mc_Na_NaCl * C_m_Cl / K_mc_Cl_NaCl - C_c_Na / K_mc_Na_NaCl * C_c_Cl / K_mc_Cl_NaCl) / ((1 + C_m_Na / K_mc_Na_NaCl * C_m_Cl / K_mc_Cl_NaCl) * (1 + C_c_Na / K_mc_Na_NaCl) * (1 + C_c_Cl / K_mc_Cl_NaCl) + (1 + C_c_Na / K_mc_Na_NaCl * C_c_Cl / K_mc_Cl_NaCl) * (1 + C_m_Na / K_mc_Na_NaCl) * (1 + C_m_Cl / K_mc_Cl_NaCl))
Component mc_potassium_flux
  values: J_mc_KCl_max = 6.31e-08 flux, K_mc_K_KCl = 0.053 mmol per cm3, K_mc_Cl_KCl = 0.0213 mmol per cm3, P_mc_K = 4.9e-07 cm per s
  J_mc_K = J_mc_KCl + G_mc_K
  G_mc_K = P_mc_K * F * (psi_m - psi_c) / RT * (C_m_K - C_c_K * exp((-F / RT) * (psi_m - psi_c))) / (1 - exp((-F / RT) * (psi_m - psi_c)))
  J_mc_KCl = J_mc_KCl_max * (C_m_K / K_mc_K_KCl * C_m_Cl / K_mc_Cl_KCl - C_c_K / K_mc_K_KCl * C_c_Cl / K_mc_Cl_KCl) / ((1 + C_m_K / K_mc_K_KCl * C_m_Cl / K_mc_Cl_KCl) * (1 + C_c_K / K_mc_K_KCl) * (1 + C_c_Cl / K_mc_Cl_KCl) + (1 + C_c_K / K_mc_K_KCl * C_c_Cl / K_mc_Cl_KCl) * (1 + C_m_K / K_mc_K_KCl) * (1 + C_m_Cl / K_mc_Cl_KCl))
Component mc_chloride_flux
  values: P_mc_Cl = 1.43e-06 cm per s
  J_mc_Cl = J_mc_NaCl + J_mc_KCl + G_mc_Cl
  G_mc_Cl = P_mc_Cl * (-1) * F * (psi_m - psi_c) / RT * (C_m_Cl - C_c_Cl * exp((-(-1) * F / RT) * (psi_m - psi_c))) / (1 - exp((-(-1) * F / RT) * (psi_m - psi_c)))
Component sc_sodium_flux
  values: J_a_max = 2.69e-06 flux, K_Na_ATPase = 0.012 mmol per cm3
  J_sc_Na = (-3) * J_a
  J_a = J_a_max * 1 / (1 + (K_Na_ATPase / C_c_Na)^3)
Component sc_potassium_flux
  values: P_sc_K = 0.000474 cm per s
  J_sc_K = 2 * J_a + G_sc_K
  G_sc_K = P_sc_K * F * (psi_s - psi_c) / RT * (C_s_K - C_c_K * exp((-F / RT) * (psi_s - psi_c))) / (1 - exp((-F / RT) * (psi_s - psi_c)))
Component sc_chloride_flux
  values: P_sc_Cl = 9.16e-05 cm per s
  J_sc_Cl = G_sc_Cl
  G_sc_Cl = P_sc_Cl * (-1) * F * (psi_s - psi_c) / RT * (C_s_Cl - C_c_Cl * exp((-(-1) * F / RT) * (psi_s - psi_c))) / (1 - exp((-(-1) * F / RT) * (psi_s - psi_c)))
Component ms_sodium_flux
  values: P_ms_Na = 4.8e-06 cm per s
  J_ms_Na = G_ms_Na
  G_ms_Na = P_ms_Na * F * (psi_m - psi_s) / RT * (C_m_Na - C_s_Na * exp((-F / RT) * (psi_m - psi_s))) / (1 - exp((-F / RT) * (psi_m - psi_s)))
Component ms_potassium_flux
  values: P_ms_K = 4.8e-06 cm per s
  J_ms_K = G_ms_K
  G_ms_K = P_ms_K * F * (psi_m - psi_s) / RT * (C_m_K - C_s_K * exp((-F / RT) * (psi_m - psi_s))) / (1 - exp((-F / RT) * (psi_m - psi_s)))
Component ms_chloride_flux
  values: P_ms_Cl = 2.4e-06 cm per s
  J_ms_Cl = G_ms_Cl
  G_ms_Cl = P_ms_Cl * (-1) * F * (psi_m - psi_s) / RT * (C_m_Cl - C_s_Cl * exp((-(-1) * F / RT) * (psi_m - psi_s))) / (1 - exp((-(-1) * F / RT) * (psi_m - psi_s)))
Component total_transepithelial_sodium_flux
  J_Na = J_mc_Na + J_ms_Na
Component total_transepithelial_potassium_flux
  J_K = J_mc_K + J_ms_K
Component total_transepithelial_chloride_flux
  J_Cl = J_mc_Cl + J_ms_Cl
Component osmolarities
  Osm_m = C_m_Na + C_m_K + C_m_Cl + C_m_Imp
  Osm_c = C_c_Na + C_c_K + C_c_Cl + C_c_Imp
  Osm_s = C_s_Na + C_s_K + C_s_Cl + C_s_Imp
Component mc_transepithelial_volume_flux
  values: L_mc_v = 5.22e-09 cm per s mmHg
  J_mc_v = L_mc_v * RT * (Osm_m - Osm_c)
Component ms_transepithelial_volume_flux
  values: L_ms_v = 0 cm per s mmHg
  J_ms_v = L_ms_v * RT * (Osm_m - Osm_s)
Component sc_transepithelial_volume_flux
  values: L_sc_v = 5.22e-07 cm per s mmHg
  J_sc_v = L_sc_v * RT * (Osm_s - Osm_c)
Component total_transepithelial_volume_flux
  J_v = J_mc_v + J_ms_v

This is A numerical model of the renal distal tubule (CellML model, repository atalagk/CP-openEHR).

Publication: PMID 10362782

This is the CellML description of Chang and Fujita's 1999 numerical model of the renal distal tubule. It should be noted that the initial conditions used in this description represent those in the early distal tubule. For model representations of the late distal tublule, these initial values should be replaced with those listed in the orginal paper for the late distal tubule. The model from the original paper has been modified slightly to include differential equations defining the change in solute concentrations over time. These equations were added to facilitate the use of the CellML code in CMISS. Note that the model is not running correctly in COR or OpenCell and there are unit inconsistencies.
ABSTRACT: A numerical model of the rat distal tubule was developed to simulate water and solute transport in this nephron segment. This model incorporates the following: 1) Na-Cl cotransporter, K-Cl cotransporter, Na channel, K channel, and Cl channel in the luminal membrane; 2) Na-K-ATPase, K channel, and Cl channel in the basolateral membrane; and 3) conductances for Na, K, and Cl in the paracellular pathway. Transport rates were calculated using kinetic equations. Axial heterogeneity was represented by partitioning the model into two subsegments with different sets of model parameters. Model equations derived from the principles of mass conservation and electrical neutrality were solved numerically. Values of the model parameters were adjusted to minimize a penalty function that was devised to quantify the difference between model predictions and experimental results. The developed model could simulate the water and solute transport of the distal tubule in the normal state, as well as in conditions including thiazide or amiloride application and various levels of sodium load and tubular flow rate.
The original paper reference is cited below:
A numerical model of the renal distal tubule, Hangil Chang and Toshiro Fujita, 1999, American Journal of Physiology , 276, F952-F959. PubMed ID: 10362782